Complement C1q subcomponent subunit B (gene C1QB, UniProt P02746, HMDBP07478, locus 1p36.12)

Organism: Homo sapiens
Location: Secreted
General function: Involved in complement activation, classical pathway
Specific function: C1q associates with the proenzymes C1r and C1s to yield C1, the first component of the serum complement system. The collagen-like regions of C1q interact with the Ca(2+)-dependent C1r(2)C1s(2) proenzyme complex, and efficient activation of C1 takes place on interaction of the globular heads of C1q with the Fc regions of IgG or IgM antibody present in immune complexes
Domains: Collagen; (PF01391), C1q (PF00386)

Associated metabolites:
Calcium

References:
PMID 15489334, PMID 16710414, PMID 16959974, PMID 486087, PMID 6981411, PMID 12960167, PMID 9777412, PMID 3000358, PMID 708376, PMID 6208566, PMID 9476130